Text mining of the figure suggests these Homo sapiens genes: IGF2, FGFR4, IGF1R, PTEN, PAX3, PAX7, FOXO1

Caption: Model of the signalling pathways implicated in fusion-positive ARMS progression. The fusion protein PAX/FOXO1 functions to directly activate IGF and FGF signalling pathways as well as the expression of additional oncogenes such as NMYC and GSK3 to drive tumour cell proliferation and tumourigenesis. Many additional components of each pathway were omitted for clarity.
Paper: New insights into signalling-pathway alterations in rhabdomyosarcoma. B Zhu, et al. Br J Cancer. 2015 Jan 20;112(2):227-231. PMC4453439, F1
Pathway figure: The signalling pathways implicated in fusion-positive ARMS progression
